MNXR172886: tryptophan 2,3-dioxygenase

Reaction: Enzyme-ferric Fe(III) heme-Tryptophan complex (MNXM1100215) = Tryptophan 2,3-dioxygenase (MNXM1100216) + Fe(3+) (MNXM1370984) + heme b (MNXM249) + L-tryptophan (MNXM741553)
Not balanced or not checked.
EC numbers: 1.13.11.11 (tryptophan 2,3-dioxygenase)

The same reaction in each source database:
- SABIO-RK 15112: L-Tryptophan + Fe3+ + Heme + Tryptophan 2,3-dioxygenase = Enzyme-ferric Fe(III) heme-Tryptophan complex
